gamma-Aminobutyric Acid
Felis catus, Comparative Toxicogenomics Database, MeSH D005680

Interactions in context:
- GAD2 protein results in increased chemical synthesis of gamma-Aminobutyric Acid (PMID 15368537)
- SLC6A12 protein affects the transport of gamma-Aminobutyric Acid (PMID 15368537)
